EC 3.5.2.6: beta-lactamase (BRENDA) (part 9 of 44)
Reaction: A beta-lactam + H2O = a substituted beta-amino acid

Substrates and products (continued):
- cefuroxime + H2O -> (2R)-5-[(carbamoyloxy)methyl]-2-[(R)-carboxy{[(2Z)-2-(furan-2-yl)-2-(methoxyimino)acetyl]amino}methyl]-3,6-dihydro-2H-1,3-thiazine-4-carboxylic acid; Stenotrophomonas maltophilia, Serratia fonticola, Escherichia coli, Escherichia coli JM101, Moraxella catarrhalis, Staphylococcus aureus, Staphylococcus aureus PC1, Enterobacter cloacae, Enterobacter cloacae P99, Enterobacter cloacae GC1, Acinetobacter pittii, Pseudomonas aeruginosa, Janthinobacterium lividum, Mycolicibacterium fortuitum, Fusobacterium nucleatum, Citrobacter koseri, Citrobacter koseri CK4, Yersinia ruckeri, Pseudomonas putida, Alkalihalobacillus clausii, Alkalihalobacillus clausii NR, Pseudomonas aeruginosa M5109, Mycobacterium tuberculosis, Kluyvera ascorbata, Pseudomonas aeruginosa SL2, Klebsiella pneumoniae, Pectobacterium carotovorum, Burkholderia cenocepacia, Escherichia coli E384, Bacillus cereus, Bacillus cereus 569/H/9, Aeromonas enteropelogenes, Pseudomonas luteola, Pseudomonas aeruginosa PS297, Achromobacter sp. sallbros1, Bacillus licheniformis [Crowder 1998, Peduzzi 1997, Viadiu 1995, Eliasson 1992, Zygmunt 1992, Kumar 2004, Beceiro 2004, Castanheira 2004, Docquier 2004, Poirel 2005a, Sauvage 2006, Voha 2006, Petrella 2006, Mammeri 2006, Docquier 2003, Girlich 2007, Marchiaro 2007, Hugonnet 2007, Rodriguez 2007, Juan 2008, Mendonca 2008, Stoczko 2008, Samuelsen 2008b, Poirel 2009, Wang 2008]
- cefuroxime + H2O -> (2R)-5-[(carbamoyloxy)methyl]-2-[(R)-carboxy{[(2Z)-2-(furan-2-yl)-2-(methoxyimino)acetyl]amino}methyl]-3,6-dihydro-2H-1,3-thiazine-4-carboxylic acid; further papers [Chen 2009, Badarau 2008, De Luca 2010, Doublet 2010, Lassaux 2011, Borgianni 2011, Santella 2011, Lee 2011, El Salabi 2012, Wong 2011]
- cefuroxime + H2O -> (2R)-5-[(carbamoyloxy)methyl]-2-[(R)-carboxy{[(2Z)-2-(furan-2-yl)-2-(methoxyimino)acetyl]amino}methyl]-3,6-dihydro-2H-1,3-thiazine-4-carboxylic acid (2% of the activity with amoxicillin); Shewanella livingstonensis [Poirel 2005b]
- cefuroxime + H2O -> (2R)-5-[(carbamoyloxy)methyl]-2-[(R)-carboxy{[(2Z)-2-(furan-2-yl)-2-(methoxyimino)acetyl]amino}methyl]-3,6-dihydro-2H-1,3-thiazine-4-carboxylic acid (93% relative activity to cephaloridine); Proteus penneri [Grace 1986]
- cefuroxime + H2O -> (2R)-5-[(carbamoyloxy)methyl]-2-[(R)-carboxy{[(2Z)-2-(furan-2-yl)-2-(methoxyimino)acetyl]amino}methyl]-3,6-dihydro-2H-1,3-thiazine-4-carboxylic acid (GC1 beta-lactamase); Enterobacter cloacae [Kumar 2004]
- cefuroxime + H2O -> (2R)-5-[(carbamoyloxy)methyl]-2-[(R)-carboxy{[(2Z)-2-(furan-2-yl)-2-(methoxyimino)acetyl]amino}methyl]-3,6-dihydro-2H-1,3-thiazine-4-carboxylic acid (beta-lactamases CTX-M-25); Escherichia coli [Munday 2004]
- cefuroxime + H2O -> (2R)-5-[(carbamoyloxy)methyl]-2-[(R)-carboxy{[(2Z)-2-(furan-2-yl)-2-(methoxyimino)acetyl]amino}methyl]-3,6-dihydro-2H-1,3-thiazine-4-carboxylic acid (beta-lactamases CTX-M-26); Klebsiella pneumoniae [Munday 2004]
- cefuroxime + H2O -> (2R)-5-[(carbamoyloxy)methyl]-2-[(R)-carboxy{[(2Z)-2-(furan-2-yl)-2-(methoxyimino)acetyl]amino}methyl]-3,6-dihydro-2H-1,3-thiazine-4-carboxylic acid (plasmid-encoded, pBC1e, beta-lactamase ACT-1); Escherichia coli [Bauvois 2005]
- cefuroxime + H2O -> (2R)-5-[(carbamoyloxy)methyl]-2-[(R)-carboxy{[(2Z)-2-(furan-2-yl)-2-(methoxyimino)acetyl]amino}methyl]-3,6-dihydro-2H-1,3-thiazine-4-carboxylic acid (plasmid-encoded, pBC2e, beta-lactamase MIR-1); Escherichia coli [Bauvois 2005]
- cefuroxime + H2O -> (2R)-5-[(carbamoyloxy)methyl]-2-[(R)-carboxy{[(2Z)-2-(furan-2-yl)-2-(methoxyimino)acetyl]amino}methyl]-3,6-dihydro-2H-1,3-thiazine-4-carboxylic acid (plasmid-encoded, pBC3e, beta-lactamase CMY-1); Escherichia coli [Bauvois 2005]
- cefuroxime + H2O -> (2R)-5-[(carbamoyloxy)methyl]-2-[(R)-carboxy{[(2Z)-2-(furan-2-yl)-2-(methoxyimino)acetyl]amino}methyl]-3,6-dihydro-2H-1,3-thiazine-4-carboxylic acid (plasmid-encoded, pBC4e, beta-lactamase CMY-2); Escherichia coli [Bauvois 2005]
- cefuroxime + H2O -> (2R)-5-[(carbamoyloxy)methyl]-2-[(R)-carboxy{[(2Z)-2-(furan-2-yl)-2-(methoxyimino)acetyl]amino}methyl]-3,6-dihydro-2H-1,3-thiazine-4-carboxylic acid (poor substrate for P99 beta-lactamase); Enterobacter cloacae [Kumar 2004]
- cefuroxime + H2O -> ?; Aliivibrio salmonicida [Kristiansen 2015]
- CENTA + H2O -> (2R)-5-{[(3-carboxy-4-nitrophenyl)sulfanyl]methyl}-2-{(R)-carboxy[2-(thiophen-2-yl)acetamido]methyl}-3,6-dihydro-2H-1,3-thiazine-4-carboxylic acid; Fusobacterium nucleatum, Mycobacterium tuberculosis, Escherichia coli, Enterobacter cloacae, Enterobacter cloacae P99 [Voha 2006, Hugonnet 2007, Adediran 2008]
- CENTA + H2O -> ? (commercial chromogenic substrate); Escherichia coli [Avci 2016]
- cephalexin + H2O -> (2R)-2-[(R)-[[(2R)-2-amino-2-phenylacetyl]amino](carboxy)methyl]-5-methyl-3,6-dihydro-2H-1,3-thiazine-4-carboxylic acid; Citrobacter freundii, Citrobacter freundii GN7391, Pseudomonas aeruginosa, Pseudomonas aeruginosa Dalgleish, Pseudomonas aeruginosa PU21 R151, Morganella morganii, Morganella morganii 1510, Streptomyces sp., Streptomyces albus, Streptomyces sp. R39, Enterobacter cloacae, Enterobacter cloacae P99, Klebsiella aerogenes, Klebsiella aerogenes 1082E, Psychrobacter immobilis, Psychrobacter immobilis A5, Bacillus cereus, Serratia marcescens, Pseudomonas fluorescens, Pseudomonas fluorescens TAE4, Enterobacter cloacae 908R, Aeromonas enteropelogenes, plasmid pBG66, Bacillus anthracis, Mycolicibacterium smegmatis, Mycolicibacterium smegmatis ATCC 700084, Mycolicibacterium smegmatis mc(2)155 [Tajima 1980, Matthew 1978, Fujii-Kuriyama 1977, Johnson 1975, Ross 1975, Furth 1975, Ross 1973, Feller 1997, Badarau 2005, Michaux 2008, Zhao 2007, De Luca 2010, Brown 2009, Schlesinger 2011, Bansal 2017]
- cephalexin + H2O -> (2R)-2-[(R)-[[(2R)-2-amino-2-phenylacetyl]amino](carboxy)methyl]-5-methyl-3,6-dihydro-2H-1,3-thiazine-4-carboxylic acid (plasmid-encoded, pBC1e, beta-lactamase ACT-1); Escherichia coli [Bauvois 2005]
- cephalexin + H2O -> (2R)-2-[(R)-[[(2R)-2-amino-2-phenylacetyl]amino](carboxy)methyl]-5-methyl-3,6-dihydro-2H-1,3-thiazine-4-carboxylic acid (plasmid-encoded, pBC2e, beta-lactamase MIR-1); Escherichia coli [Bauvois 2005]
- cephalexin + H2O -> (2R)-2-[(R)-[[(2R)-2-amino-2-phenylacetyl]amino](carboxy)methyl]-5-methyl-3,6-dihydro-2H-1,3-thiazine-4-carboxylic acid (plasmid-encoded, pBC3e, beta-lactamase CMY-1); Escherichia coli [Bauvois 2005]
- cephalexin + H2O -> (2R)-2-[(R)-[[(2R)-2-amino-2-phenylacetyl]amino](carboxy)methyl]-5-methyl-3,6-dihydro-2H-1,3-thiazine-4-carboxylic acid (plasmid-encoded, pBC4e, beta-lactamase CMY-2); Escherichia coli [Bauvois 2005]
- cephaloglycin + H2O -> (2R)-5-[(acetyloxy)methyl]-2-[(R)-{[(2R)-2-amino-2-phenylacetyl]amino}(carboxy)methyl]-3,6-dihydro-2H-1,3-thiazine-4-carboxylic acid; Streptomyces sp., Streptomyces albus, Streptomyces sp. R39, Escherichia coli, Escherichia coli JM105 [Johnson 1975, Ledent 1993]
- cephaloridine + H2O -> (2R)-2-[(R)-carboxy[(thiophen-2-ylacetyl)amino]methyl]-5-(pyridinium-1-ylmethyl)-3,6-dihydro-2H-1,3-thiazine-4-carboxylate; Streptomyces antibioticus, Clostridium butyricum, Clostridium butyricum CB269, Citrobacter koseri, Citrobacter koseri VAN, Bacillus sp. (in: Bacteria), Bacillus sp. (in: Bacteria) No. 170, Pseudomonas aeruginosa, Pseudomonas aeruginosa Dalgleish, Pseudomonas aeruginosa PU21 R151, Streptomyces sp., Streptomyces sp. E750-3, Pseudomonas aeruginosa PU21 RPL11, Enterobacter cloacae, Enterobacter cloacae P99, Klebsiella aerogenes, Klebsiella aerogenes 1082E, Escherichia coli, Escherichia coli JM83, Elizabethkingia meningoseptica, Stenotrophomonas maltophilia, Serratia fonticola, Serratia fonticola CUV, Bacteroides fragilis, Escherichia coli JM101, Escherichia coli PEY, Escherichia coli JM105, Moraxella catarrhalis, Staphylococcus aureus, Staphylococcus aureus PC1, [Haemophilus] ducreyi, Shewanella algae, Escherichia coli HKY28, Providencia stuartii, Burkholderia pseudomallei, Laribacter hongkongensis, Acinetobacter baumannii, Mycolicibacterium fortuitum, Yersinia ruckeri, Serratia marcescens, Alkalihalobacillus clausii, Alkalihalobacillus clausii NR, Klebsiella pneumoniae, Klebsiella pneumoniae CHAK36, Neisseria gonorrhoeae, Citrobacter freundii, Aeromonas hydrophila, Acinetobacter sp., plasmid RGN238, plasmid pGEM-T-easy [Erne 1983, Magot 1981, Philippon 1980, Sunaga 1979, Matthew 1978, Ogawara 1978, Matthew 1977, Ross 1975, Furth 1975, Ross 1973, Ogawara 1972, Vakulenko 1999, Rossolini 1998, Crowder 1998, Peduzzi 1997, Toney 1997, Viadiu 1995, Brun 1994, Ledent 1993, Eliasson 1992, Zygmunt 1992, Lawung 2001, Heritier 2004, Girlich 2004, Doi 2004]
- cephaloridine + H2O -> (2R)-2-[(R)-carboxy[(thiophen-2-ylacetyl)amino]methyl]-5-(pyridinium-1-ylmethyl)-3,6-dihydro-2H-1,3-thiazine-4-carboxylate; further papers [Caporale 2004, Keith 2005, Lau 2005, Poirel 2005a, Heritier 2005, Alba 2005, Sauvage 2006, Brown 2005, Mammeri 2006, Yamaguchi 2005, Girlich 2007, Bae 2007, de Castillo 2006, Samuelsen 2008b, Sekiguchi 2008, Mammeri 2009, Bebrone 2008, Drawz 2010, Baurin 2009]
- cephaloridine + H2O -> (2R)-2-[(R)-carboxy[(thiophen-2-ylacetyl)amino]methyl]-5-(pyridinium-1-ylmethyl)-3,6-dihydro-2H-1,3-thiazine-4-carboxylate (100% relative activity to other substrates tested); Proteus penneri [Grace 1986]
- cephaloridine + H2O -> (2R)-2-[(R)-carboxy[(thiophen-2-ylacetyl)amino]methyl]-5-(pyridinium-1-ylmethyl)-3,6-dihydro-2H-1,3-thiazine-4-carboxylate (3% relative activity to benzylpenicillin); Streptomyces cacaoi [Ogawara 1981]
- cephaloridine + H2O -> (2R)-2-[(R)-carboxy[(thiophen-2-ylacetyl)amino]methyl]-5-(pyridinium-1-ylmethyl)-3,6-dihydro-2H-1,3-thiazine-4-carboxylate (beta-lactamase III); Bacillus cereus, Bacillus cereus 569/H/9 [Conolly 1983]
- cephaloridine + H2O -> (2R)-2-[(R)-carboxy[(thiophen-2-ylacetyl)amino]methyl]-5-(pyridinium-1-ylmethyl)-3,6-dihydro-2H-1,3-thiazine-4-carboxylate (plasmid-encoded, pBC1e, beta-lactamase ACT-1); Escherichia coli [Bauvois 2005]
- cephaloridine + H2O -> (2R)-2-[(R)-carboxy[(thiophen-2-ylacetyl)amino]methyl]-5-(pyridinium-1-ylmethyl)-3,6-dihydro-2H-1,3-thiazine-4-carboxylate (plasmid-encoded, pBC2e, beta-lactamase MIR-1); Escherichia coli [Bauvois 2005]
- cephaloridine + H2O -> (2R)-2-[(R)-carboxy[(thiophen-2-ylacetyl)amino]methyl]-5-(pyridinium-1-ylmethyl)-3,6-dihydro-2H-1,3-thiazine-4-carboxylate (plasmid-encoded, pBC3e, beta-lactamase CMY-1); Escherichia coli [Bauvois 2005]
- cephaloridine + H2O -> (2R)-2-[(R)-carboxy[(thiophen-2-ylacetyl)amino]methyl]-5-(pyridinium-1-ylmethyl)-3,6-dihydro-2H-1,3-thiazine-4-carboxylate (plasmid-encoded, pBC4e, beta-lactamase CMY-2); Escherichia coli [Bauvois 2005]
- cephaloridine + H2O -> (2R)-2-[(R)-carboxy[(thiophen-2-ylacetyl)amino]methyl]-5-(pyridinium-1-ylmethyl)-3,6-dihydro-2H-1,3-thiazine-4-carboxylate (poor substrate, beta-lactamase I); Bacillus cereus, Bacillus cereus 569/H/9, Bacillus cereus 5/B [Thatcher 1975b]
- cephalosporin + H2O -> ?; Escherichia coli, Salmonella enterica, Serratia fonticola, Yersinia frederiksenii, Yersinia intermedia, Yersinia frederiksenii C-115, Yersinia intermedia C-702, Pseudomonas putida [Liebana 2004, Fonseca 2007, Mittal 2007, Koh 2008, Wang 2008]
- cephalosporin C + H2O -> N6-[(R)-{(2R)-5-[(acetyloxy)methyl]-4-carboxy-3,6-dihydro-2H-1,3-thiazin-2-yl}(carboxy)methyl]-6-oxo-D-lysine; Morganella morganii, Streptomyces sp., Streptomyces albus, Enterobacter cloacae, Enterobacter cloacae P99, Bacillus licheniformis, Bacillus licheniformis 749/C, Bacillus licheniformis 6346/C, Klebsiella aerogenes, Escherichia coli, Escherichia coli JM83, Stenotrophomonas maltophilia, Escherichia coli JM105, Moraxella catarrhalis, Mycobacterium tuberculosis [Fujii-Kuriyama 1977, Johnson 1975, Ross 1975, Thatcher 1975a, Ross 1973, Vakulenko 1999, Crowder 1998, Ledent 1993, Eliasson 1992, Hugonnet 2007]
- cephalosporin C + H2O -> N6-[(R)-{(2R)-5-[(acetyloxy)methyl]-4-carboxy-3,6-dihydro-2H-1,3-thiazin-2-yl}(carboxy)methyl]-6-oxo-D-lysine (poor substrate); Pseudomonas aeruginosa [Furth 1975]
- cephalosporin C + H2O -> N6-[(R)-{(2R)-5-[(acetyloxy)methyl]-4-carboxy-3,6-dihydro-2H-1,3-thiazin-2-yl}(carboxy)methyl]-6-oxo-D-lysine (poor substrate, beta-lactamse I); Bacillus cereus, Bacillus cereus 569/H/9, Bacillus cereus 5/B [Thatcher 1975b, Thornewell 1992]
- cephalothin + H2O -> (2R)-5-[(acetyloxy)methyl]-2-[(R)-carboxy[(thiophen-2-ylacetyl)amino]methyl]-3,6-dihydro-2H-1,3-thiazine-4-carboxylic acid; Streptomyces antibioticus, Citrobacter freundii, Citrobacter freundii GN7391, Citrobacter koseri, Citrobacter koseri VAN, Bacillus sp. (in: Bacteria), Bacillus sp. (in: Bacteria) No. 170, Pseudomonas aeruginosa, Pseudomonas aeruginosa Dalgleish, Pseudomonas aeruginosa PU21 R151, Morganella morganii, Morganella morganii 1510, Streptomyces sp., Streptomyces albus, Streptomyces sp. R39, Enterobacter cloacae, Enterobacter cloacae P99, Escherichia coli, Klebsiella aerogenes, Klebsiella aerogenes 1082E, Escherichia coli JM83, Escherichia coli DH5-alpha, Stenotrophomonas maltophilia, Serratia fonticola, Serratia fonticola CUV, Enterobacter cloacae NOR-1, Escherichia coli PEY, Moraxella catarrhalis, Staphylococcus aureus, Staphylococcus aureus PC1, [Haemophilus] ducreyi, Acinetobacter pittii, Shewanella algae, Burkholderia pseudomallei, Acinetobacter baumannii, Mycolicibacterium fortuitum, Fusobacterium nucleatum, Mycobacterium tuberculosis, Morganella morganii subsp. morganii, Morganella morganii subsp. morganii PP37, Morganella morganii subsp. morganii PP19, Morganella morganii subsp. morganii PP29, Citrobacter koseri CK4, Yersinia ruckeri, Pseudomonas putida, Alkalihalobacillus clausii, Alkalihalobacillus clausii NR, Serratia fonticola UTAD54, Achromobacter xylosoxidans, Pseudomonas aeruginosa M5109, Klebsiella pneumoniae, Klebsiella pneumoniae CHAK36, Kluyvera ascorbata, Kluyvera ascorbata 68, Pseudomonas aeruginosa SL2, Pectobacterium carotovorum, Shigella sonnei, Shigella sonnei UIH-1, Burkholderia cenocepacia, Escherichia coli RB791, Escherichia coli E384, Aeromonas enteropelogenes, plasmid pBC, Pseudomonas luteola, plasmid pGEM-T-easy, synthetic construct, plasmid pBG66, plasmid pQE32Chl17, Acinetobacter bereziniae [Erne 1983, Tajima 1980, Philippon 1980, Sunaga 1979, Matthew 1978, Fujii-Kuriyama 1977, Johnson 1975, Ross 1975, Richmond 1975a, Ross 1973, Vakulenko 1999, Lin 1998, Crowder 1998, Peduzzi 1997, Mariotte-Boyer 1996, Brun 1994, Eliasson 1992, Zygmunt 1992, Lawung 2001, Beceiro 2004, Heritier 2004, Castanheira 2004, Keith 2005, Poirel 2005a, Heritier 2005]

References:
[Grace 1986] Grace, M.E.; Gregory, F.M.; Hung, P.P.; Fu, K.P. Purification and properties of a beta-lactamase from Proteus penneri (1986), J. Antibiot., 7, 938-942.
[Conolly 1983] Conolly, A.K.; Waley, S.G. Characterization of the membrane beta-lactamase in Bacillus cereus 569/H/9 (1983), Biochemistry, 22, 4647-4651.
[Erne 1983] Erne, A.M.; Zahner, H.; Werner, R.G. Isolation and characterisation of the potent broad spectrum beta-lactamase AME 1 from Streptomyces antibioticus ssp. antibioticus (1983), FEMS Microbiol. Lett., 16, 117-121.
[Magot 1981] Magot, M. Some properties of the Clostridium butyricum group beta-lactamase (1981), J. Gen. Microbiol., 127, 113-119.
[Tajima 1980] Tajima, M.; Takenouchi, Y.; Sugawara, S.; Inoue, M.; Mitsuhashi, S. Purification and properties of chromosomally mediated beta-lactamase from Citrobacter freundii GN7391 (1980), J. Gen. Microbiol., 121, 449-456.
[Ogawara 1981] Ogawara, H.; Mantoku, A.; Shimada, S. beta-Lactamase from Streptomyces cacaoi. Purification and properties (1981), J. Biol. Chem., 256, 2649-2655.
[Philippon 1980] Philippon, A.; Paul, G.; Barthelemy, M.; Labia, R.; Nevot, P. Properties of the beta-lactamase (penicillase) produced by Levinea malonatica (1980), FEMS Microbiol. Lett., 8, 191-194.
[Sunaga 1979] Sunaga, T.; Akiba, T.; Horikoshi, K. Separation and properties of penicillinase of an alkalophilic Bacillus (1979), Agric. Biol. Chem., 43, 477-480.
[Matthew 1978] Matthew, M. Properies of the beta-lactamase specified by the Pseudomonas plasmid R151 (1978), FEMS Microbiol. Lett., 4, 241-244.
[Ogawara 1978] Ogawara, H.; Minagawa, T.; Nishizaki, H. Property of the beta-lactamase from Streptomyces E750-3 (1978), J. Antibiot., 9, 923-925.
[Matthew 1977] Matthew, M.; Sykes, R.B. Properties of the beta-lactamase specified by the Pseudomonas plasmid RPL11 (1977), J. Bacteriol., 132, 341-345.
[Fujii-Kuriyama 1977] Fujii-Kuriyama, Y.; Yamamoto, M.; Sugawara, S. Purification and properties of beta-lactamase from Proteus morganii (1977), J. Bacteriol., 131, 726-734.
[Johnson 1975] Johnson, K.; Duez, C.; Frere, J.M.; Ghuysen, J.M. beta-Lactamases (Actinomycetes species) (1975), Methods Enzymol., 43, 687-698.
[Ross 1975] Ross, G.W. beta-Lactamase (Enterobacter species) (1975), Methods Enzymol., 43, 678-687.
[Richmond 1975a] Richmond, M.H. beta-Lactamase (Escherichia coli) R+TEM (1975), Methods Enzymol., 43, 672-677.
[Thatcher 1975a] Thatcher, D.R. beta-Lactamase (Bacillus licheniformis) (1975), Methods Enzymol., 43, 652-664.
[Thatcher 1975b] Thatcher, D.R. beta-Lactamase (Bacillus cereus) (1975), Methods Enzymol., 43, 640-652.
[Furth 1975] Furth, A.J. Purification and properties of a constitutive beta-lactamase from Pseudomonas aeruginosa strain Dalgleish (1975), Biochim. Biophys. Acta, 377, 431-443.
[Ross 1973] Ross, G.W.; Boulton, M.G. Purification of beta-lactamases on QAE-sephadex (1973), Biochim. Biophys. Acta, 309, 430-439.
[Ogawara 1972] Ogawara, H.; Maeda, K.; Umezawa, H. A beta-lactamase of Escherichia coli (1972), Biochim. Biophys. Acta, 289, 203-211.
[Vakulenko 1999] Vakulenko, S.B.; Taibi-Tronche, P.; Toth, M.; Massova, I.; Lerner, S.A.; Mobashery, S. Effects on substrate profile by mutational substitutions at position 164 and 179 of the class A TEMpUC19beta-lactamase from Escherichia coli (1999), J. Biol. Chem., 274, 23052-23060.
[Lin 1998] Lin, S.; Thomas, M.; Shlaes, D.M.; Rudin, S.D.; Knox, J.R.; Anderson, V.; Bonomo, R.A. Kinetic analysis of an inhibitor-resistant variant of the OHIO-1 beta-lactamase, an SHV-family class A enzyme (1998), Biochem. J., 333, 395-400.
[Rossolini 1998] Rossolini, G.M.; Franceschini, N.; Riccio, M.L.; Mercuri, P.S.; Perilli, M.; Galleni, M.; Frere, J.M.; Amicosante,G. Characterisation and sequence of the Chryseobacterium (flavobacterium) meningosepticum carbapenemase: a new molecular class B beta-lactamase showing a broad substrate profile (1998), Biochem. J., 332, 145-152.
[Crowder 1998] Crowder, M.W.; Walsh, T.R.; Banovic, L.; Pettit, M.; Spencer, J. Overexpression, purification, and characterization of the cloned metallo-beta-lactamase L1 from Stenotrophomonas maltophilia (1998), Antimicrob. Agents Chemother., 42, 921-926.
[Peduzzi 1997] Peduzzi, J.; Farzaneh, S.; Reynaud, A.; Barthelemy, M.; Labia, R. Characterization and amino acid sequence analysis of a new oxyimino cephalosporin-hydrolysing class A beta-lactamase from Serratia fonticolc CUV (1997), Biochim. Biophys. Acta, 1341, 58-70.
[Toney 1997] Toney, J.H.; Wu, J.K.; Overbye, K.M.; Thompson, C.M.; Pompliano, D.L. High-yield expression, purification, and characterization of active, soluble Bacteroides fragilis metallo-beta-lactamase, CcrA (1997), Protein Expr. Purif., 9, 355-362.
[Feller 1997] Feller, G.; Zekhnini, Z.; Lamotte-Brasseur, J.; Gerday, C. Enzymes from cold-adapted microorganisms: the class C beta-lactamase from antarctic psychrophile Psychrobacter immobilis A5 (1997), Eur. J. Biochem., 244, 186-191.
[Mariotte-Boyer 1996] Mariotte-Boyer, S.; Nicolas-Chanoine, M.H.; Labia, R. A kinetic study of NMC-A beta-lactamase, an Ambler class A carbapenemase also hydrolysing cephamycins (1996), FEMS Microbiol. Lett., 143, 29-33.
[Viadiu 1995] Viadiu, H.; Osuna, J.; Fink, A.L.; Soberon, X. A new TEM beta-lactamase double mutant with broadened specificity reveals substrate-dependent functional interactions (1995), J. Biol. Chem., 270, 781-787.
[Brun 1994] Brun, T.; Peduzzi, J.; Canica, M.M.; Gerard, P.; Nevot, P.; Barthelemy, M.; Labia, R. Characterization and amino acid sequence of IRT-4, a novel TEM-type enzyme with a decreased susceptibility to beta-lactamase inhibitors (1994), FEMS Microbiol. Lett., 120, 111-118.
[Ledent 1993] Ledent, P.; Raquet, X.; Joris, B.; Van Beeumen, J.; Frere, J.M. A comparative study of beta-lactamases (1993), Biochem. J., 292, 439-443.
[Thornewell 1992] Thornewell, J.; Waley, G. Site-directed mutagenesis and substrate-induced inactivation of beta-lactamase I (1992), Biochem. J., 288, 1045-1051.
[Eliasson 1992] Eliasson, I.; Kamme, C.; Vang, M.; Waley, S.G. Characterization of cell-bound papain-soluble beta-lactamases in BRO-1 and BRO-2 producing strains of Moraxella (Branhamella) catarrhalis and Moraxella nonliquefaciens (1992), Eur. J. Clin. Microbiol. Infect. Dis., 11, 313-321.
[Zygmunt 1992] Zygmunt, D.J.; Stratton, C.W.; Kernodle, D.S. Characterization of four beta-lactamases produced by Straphylococcus aureus (1992), Antimicrob. Agents Chemother., 36, 440-445.
[Kumar 2004] Kumar, S.; Adediran, S.A.; Nukaga, M.; Pratt, R.F. Kinetics of turnover of cefotaxime by the Enterobacter cloacae P99 and GCl beta-lactamases: two free enzyme forms of the P99 beta-lactamase detected by a combination of pre- and post-steady state kinetics (2004), Biochemistry, 43, 2664-2672.
[Lawung 2001] Lawung, R.; Prachayasittikul, V.; Bulow, L. Purification and characterization of a beta-lactamase from Haemophilus ducreyi in Escherichia coli (2001), Protein Expr. Purif., 23, 151-158.
[Beceiro 2004] Beceiro, A.; Dominguez, L.; Ribera, A.; Vila, J.; Molina, F.; Villanueva, R.; Eiros, J.M.; Bou, G. Molecular characterization of the gene encoding a new AmpC beta-lactamase in a clinical strain of acinetobacter genomic species 3 (2004), Antimicrob. Agents Chemother., 48, 1374-1378.
[Heritier 2004] Heritier, C.; Poirel, L.; Nordmann, P. Genetic and biochemical characterization of a chromosome-encoded carbapenem-hydrolyzing ambler class D beta-lactamase from Shewanella algae (2004), Antimicrob. Agents Chemother., 48, 1670-1675.
[Girlich 2004] Girlich, D.; Naas, T.; Nordmann, P. Biochemical characterization of the naturally occurring oxacillinase OXA-50 of Pseudomonas aeruginosa (2004), Antimicrob. Agents Chemother., 48, 2043-2048.
[Doi 2004] Doi, Y.; Wachino, J.; Ishiguro, M.; Kurokawa, H.; Yamane, K.; Shibata, N.; Shibayama, K.; Yokoyama, K.; Kato, H.; Yagi, T.; Arakawa, Y. Inhibitor-sensitive AmpC beta-lactamase variant produced by an Escherichia coli clinical isolate resistant to oxyiminocephalosporins and cephamycins (2004), Antimicrob. Agents Chemother., 48, 2652-2658.
[Caporale 2004] Caporale, B.; Franceschini, N.; Perilli, M.; Segatore, B.; Rossolini, G.M.; Amicosante, G. Biochemical characterization of laboratory mutants of extended-spectrum beta-lactamase TEM-60 (2004), Antimicrob. Agents Chemother., 48, 3579-3582.
[Castanheira 2004] Castanheira, M.; Toleman, M.A.; Jones, R.N.; Schmidt, F.J.; Walsh, T.R. Molecular characterization of a beta-lactamase gene, blaGIM-1, encoding a new subclass of metallo-beta-lactamase (2004), Antimicrob. Agents Chemother., 48, 4654-4661.
[Docquier 2004] Docquier, J.D.; Lopizzo, T.; Liberatori, S.; Prenna, M.; Thaller, M.C.; Frere, J.M.; Rossolini, G.M. Biochemical characterization of the THIN-B metallo-beta-lactamase of Janthinobacterium lividum (2004), Antimicrob. Agents Chemother., 48, 4778-4783.
[Munday 2004] Munday, C.J.; Boyd, D.A.; Brenwald, N.; Miller, M.; Andrews, J.M.; Wise, R.; Mulvey, M.R.; Hawkey, P.M. Molecular and kinetic comparison of the novel extended-spectrum beta-lactamases CTX-M-25 and CTX-M-26 (2004), Antimicrob. Agents Chemother., 48, 4829-4834.
[Keith 2005] Keith, K.E.; Oyston, P.C.; Crossett, B.; Fairweather, N.F.; Titball, R.W.; Walsh, T.R.; Brown, K.A. Functional characterization of OXA-57, a class D beta-lactamase from Burkholderia pseudomallei (2005), Antimicrob. Agents Chemother., 49, 1639-1641.
[Lau 2005] Lau, S.K.; Ho, P.L.; Li, M.W.; Tsoi, H.W.; Yung, R.W.; Woo, P.C.; Yuen, K.Y. Cloning and characterization of a chromosomal class C beta-lactamase and its regulatory gene in Laribacter hongkongensis (2005), Antimicrob. Agents Chemother., 49, 1957-1964.
[Poirel 2005a] Poirel, L.; Brinas, L.; Verlinde, A.; Ide, L.; Nordmann, P. BEL-1, a novel clavulanic acid-inhibited extended-spectrum beta-lactamase, and the class 1 integron In120 in Pseudomonas aeruginosa (2005), Antimicrob. Agents Chemother., 49, 3743-3748.
[Heritier 2005] Heritier, C.; Poirel, L.; Fournier, P.E.; Claverie, J.M.; Raoult, D.; Nordmann, P. Characterization of the naturally occurring oxacillinase of Acinetobacter baumannii (2005), Antimicrob. Agents Chemother., 49, 4174-4179.
[Bauvois 2005] Bauvois, C.; Ibuka, A.S.; Celso, A.; Alba, J.; Ishii, Y.; Frere, J.M.; Galleni, M. Kinetic properties of four plasmid-mediated AmpC beta-lactamases (2005), Antimicrob. Agents Chemother., 49, 4240-4246.
[Alba 2005] Alba, J.; Ishii, Y.; Thomson, K.; Moland, E.S.; Yamaguchi, K. Kinetics study of KPC-3, a plasmid-encoded class A carbapenem-hydrolyzing beta-lactamase (2005), Antimicrob. Agents Chemother., 49, 4760-4762.
[Sauvage 2006] Sauvage, E.; Fonze, E.; Quinting, B.; Galleni, M.; Frere, J.M.; Charlier, P. Crystal structure of the Mycobacterium fortuitum class A beta-lactamase: structural basis for broad substrate specificity (2006), Antimicrob. Agents Chemother., 50, 2516-2521.
[Voha 2006] Voha, C.; Docquier, J.D.; Rossolini, G.M.; Fosse, T. Genetic and biochemical characterization of FUS-1 (OXA-85), a narrow-spectrum class D beta-lactamase from Fusobacterium nucleatum subsp. polymorphum (2006), Antimicrob. Agents Chemother., 50, 2673-2679.
[Badarau 2005] Badarau, A.; Llinas, A.; Laws, A.P.; Damblon, C.; Page, M.I. Inhibitors of metallo-beta-lactamase generated from beta-lactam antibiotics (2005), Biochemistry, 44, 8578-8589.
[Brown 2005] Brown, S.; Young, H.K.; Amyes, S.G. Characterisation of OXA-51, a novel class D carbapenemase found in genetically unrelated clinical strains of Acinetobacter baumannii from Argentina (2005), Clin. Microbiol. Infect., 11, 15-23.
[Petrella 2006] Petrella, S.; Renard, M.; Ziental-Gelus, N.; Clermont, D.; Jarlier, V.; Sougakoff, W. Characterization of the chromosomal class A beta-lactamase CKO from Citrobacter koseri (2006), FEMS Microbiol. Lett., 254, 285-292.
[Mammeri 2006] Mammeri, H.; Poirel, L.; Nazik, H.; Nordmann, P. Cloning and functional characterization of the ambler class C beta-lactamase of Yersinia ruckeri (2006), FEMS Microbiol. Lett., 257, 57-62.
[Poirel 2005b] Poirel, L.; Heritier, C.; Nordmann, P. Genetic and biochemical characterization of the chromosome-encoded class B beta-lactamases from Shewanella livingstonensis (SLB-1) and Shewanella frigidimarina (SFB-1) (2005), J. Antimicrob. Chemother., 55, 680-685.
[Yamaguchi 2005] Yamaguchi, Y.; Kuroki, T.; Yasuzawa, H.; Higashi, T.; Jin, W.; Kawanami, A.; Yamagata, Y.; Arakawa, Y.; Goto, M.; Kurosaki, H. Probing the role of Asp-120(81) of metallo-beta-lactamase (IMP-1) by site-directed mutagenesis, kinetic studies, and X-ray crystallography (2005), J. Biol. Chem., 280, 20824-20832.
[Liebana 2004] Liebana, E.; Gibbs, M.; Clouting, C.; Barker, L.; Clifton-Hadley, F.A.; Pleydell, E.; Abdalhamid, B.; Hanson, N.D.; Martin, L.; Poppe, C.; Davies, R.H. Characterization of beta-lactamases responsible for resistance to extended-spectrum cephalosporins in Escherichia coli and Salmonella enterica strains from food-producing animals in the United Kingdom (2004), Microb. Drug Resist., 10, 1-9.
[Docquier 2003] Docquier, J.D.; Riccio, M.L.; Mugnaioli, C.; Luzzaro, F.; Endimiani, A.; Toniolo, A.; Amicosante, G.; Rossolini, G.M. IMP-12, a new plasmid-encoded metallo-beta-lactamase from a Pseudomonas putida clinical isolate. (2003), Antimicrob. Agents Chemother., 47, 1522-1528.
[Girlich 2007] Girlich, D. ; Leclercq, R. ; Naas, T.; Nordmanni, P. Molecular and biochemical characterization of the chromosome-encoded class A beta-lactamase BCL-1 from Bacillus clausii (2007), Antimicrob. Agents Chemother., 51, 4009-4014.
[Fonseca 2007] Fonseca, F.; Sarmento, A.C.; Henriques, I.; Samyn, B.; van Beeumen, J.; Domingues,P.; Domingues, M.R.; Saavedra, M.J.; and Correia, A. Biochemical characterization of SFC-1, a class A carbapenem-hydrolyzing beta-lactamase (2007), Antimicrob. Agents Chemother., 51, 4512-4514.
[Marchiaro 2007] Marchiaro, P.; Tomatis, P.E.; Mussi, M.A.; Pasteran, F.; Viale, A.M; Limansky, A.S.; Vila, A.J. Biochemical characterization of metallo-beta-lactamase VIM-11 from a Pseudomonas aeruginosa clinical strain (2007), Antimicrob. Agents Chemother., 52, 2250-2252.
[Hugonnet 2007] Hugonnet, J.E.; Blanchard, J.S. Irreversible inhibition of the Mycobacterium tuberculosis beta-lactamase by clavulanate (2007), Biochemistry, 46, 11998-12004.
[Mittal 2007] Mittal, S.; Mallik, S.; Sharma, S.;Virdi, J.S. Characteristics of beta-lactamases and their genes (blaA and blaB) in Yersinia intermedia and Y. frederiksenii (2007), BMC Microbiol., 7, 25.
[Bae 2007] Bae, I.K.; Lee, Y-N.; Jeong, S.H.; Hong, S.G.; Lee, J.H.; Lee, S.H.; Kim, H.J.; Youn, H. Genetic and biochemical characterization of GES-5, an extended-spectrum class A beta-lactamase from Klebsiella pneumoniae (2007), Diagn. Microbiol. Infect. Dis., 58, 465-468.
[Michaux 2008] Michaux, C.; Massant, J.; Kerff, F.; Frere, J.M.; Docquier, J.D.; Vandenberghe, I.; Samyn, B.; Pierrard, A.; Feller, G.; Charlier, P.; Van Beeumen, J.; Wouters, J. Crystal structure of a cold-adapted class C beta-lactamase (2008), FEBS J., 275, 1687-1697.
[Rodriguez 2007] Rodriguez, M.M.; Power, P.; Bauvois, C.; Di Conza, J.; Ayala, J.A.; Galleni, M.; Gutkind, G. Characterisation of KLUA-9, a beta-lactamase from extended-spectrum cephalosporin-susceptible Kluyvera ascorbata, and genetic organisation of blaKLUA-9 (2007), Int. J. Antimicrob. Agents, 29, 332-337.
[Zhao 2007] Zhao, W.H.; Hu, Z.Q.; Chen, G.; Matsushita, K.; Fukuchi, K.; Shimamura, T. Characterization of imipenem-resistant Serratia marcescens producing IMP-type and TEM-type beta-lactamases encoded on a single plasmid (2007), Microbiol. Res., 162, 46-52.
[de Castillo 2006] de Castillo, M.C.; Islas, M.I.; de Nader, O.M.; de Ruiz-Holgado, A.P. Purification and characterization of beta-lactamase from Neisseria gonorrhoeae from clinical samples (2006), Rev. Latinoam. Microbiol., 43, 70-75.
[Juan 2008] Juan, C.; Beceiro, A.; Gutiérrez, O.; Albertí, S.; Garau, M.; Pérez, J.L.; Bou, G.; Oliver, A. Characterization of the new metallo-beta-lactamase VIM-13 and its integron-borne gene from a Pseudomonas aeruginosa clinical isolate in Spain (2008), Antimicrob. Agents Chemother., 52, 3589-3596.
[Koh 2008] Koh, T.H.; Yamaguchi, K.; Ishii, Y. Characterisation of the metallo-beta-lactamase VIM-6 and its genetic support (2008), Int. J. Antimicrob. Agents, 32, 446-449.
[Mendonca 2008] Mendonca, N.; Manageiro, V.; Bonnet, R.; Canica, M. Biochemical characterization of SHV-55, an extended-spectrum class a beta -lactamase from Klebsiella pneumoniae (2008), Antimicrob. Agents Chemother., 52, 1897-1898.
[Stoczko 2008] Stoczko, M.; Frere, J.; Rossolini, G.M.; Docquier, J. Functional diversity among metallo-beta -lactamases: characterization of the CAR-1 enzyme of Erwinia carotovora (2008), Antimicrob. Agents Chemother., 52, 2473-2479.
[Samuelsen 2008b] Samuelsen, O.; Castanheira, M.; Walsh, T.R.; Spencer, J. Kinetic characterization of VIM-7, a divergent member of the VIM metallo-beta -lactamase family (2008), Antimicrob. Agents Chemother., 52, 2905-2908.
[Sekiguchi 2008] Sekiguchi, J.; Morita, K.; Kitao, T.; Watanabe, N.; Okazaki, M.; Miyoshi-Akiyama, T.; Kanamori, M.; Kirikae, T. KHM-1, a novel plasmid-mediated metallo-beta -lactamase from a Citrobacter freundii clinical isolate (2008), Antimicrob. Agents Chemother., 52, 4194-4197.
[Mammeri 2009] Mammeri, H.; Galleni, M.; Nordmann, P. Role of the Ser-287-Asn replacement in the hydrolysis spectrum extension of AmpC beta -lactamases in Escherichia coli (2009), Antimicrob. Agents Chemother., 53, 323-326.
[Poirel 2009] Poirel, L.; Rodriguez-Martinez, J.; Plesiat, P.; Nordmann, P. Naturally occurring class A beta -lactamases from the Burkholderia cepacia complex (2009), Antimicrob. Agents Chemother., 53, 876-882.
[Bebrone 2008] Bebrone, C.; Anne, C.; Kerff, F.; Garau, G.; De Vriendt, K.; Lantin, R.; Devreese, B.; Van Beeumen, J.; Dideberg, O.; Frere, J.; Galleni, M. Mutational analysis of the zinc- and substrate-binding sites in the CphA metallo-beta -lactamase from Aeromonas hydrophila (2008), Biochem. J., 414, 151-159.
[Adediran 2008] Adediran, S.A.; Pratt, R.F. Inhibition of serine beta -lactamases by vanadate-catechol complexes (2008), Biochemistry, 47, 9467-9474.
[Wang 2008] Wang, Q.; Cheng, J.; Chen, Y.; Ye, Y.; Li, J.; Zhang, X. Characterization of a novel AmpC-type plasmid-mediated beta -lactamase from an Escherichia coli strain isolated in China (2008), Curr. Microbiol., 57, 558-563.
[Chen 2009] Chen, Y.; Cheng, J.; Wang, Q.; Ye, Y.; Li, J.; Zhang, X. ACT-3, a novel plasmid-encoded class C beta -lactamase in a Klebsiella pneumoniae isolate from China (2009), Int. J. Antimicrob. Agents, 33, 95-96.
[Badarau 2008] Badarau, A.; Page, M.I. Loss of enzyme activity during turnover of the Bacillus cereus beta -lactamase catalyzed hydrolysis of beta -lactams due to loss of zinc ion (2008), J. Biol. Inorg. Chem., 13, 919-928.
[Drawz 2010] Drawz, S.M.; Bethel, C.R.; Doppalapudi, V.R.; Sheri, A.; Pagadala, S.R.; Hujer, A.M.; Skalweit, M.J.; Anderson, V.E.; Chen, S.G.; Buynak, J.D.; Bonomo, R.A. Penicillin sulfone inhibitors of class D beta-lactamases (2010), Antimicrob. Agents Chemother., 54, 1414-1424.
[De Luca 2010] De Luca, F.; Giraud-Morin, C.; Rossolini, G.M.; Docquier, J.D.; Fosse, T. Genetic and biochemical characterization of TRU-1, the endogenous class C beta-lactamase from Aeromonas enteropelogenes (2010), Antimicrob. Agents Chemother., 54, 1547-1554.
[Doublet 2010] Doublet, B.; Robin, F.; Casin, I.; Fabre, L.; Le Fleche, A.; Bonnet, R.; Weill, F.X. Molecular and biochemical characterization of the natural chromosome-encoded class A beta-lactamase from Pseudomonas luteola (2010), Antimicrob. Agents Chemother., 54, 45-51.
[Baurin 2009] Baurin, S.; Vercheval, L.; Bouillenne, F.; Falzone, C.; Brans, A.; Jacquamet, L.; Ferrer, J.L.; Sauvage, E.; Dehareng, D.; Frere, J.M.; Charlier, P.; Galleni, M.; Kerff, F. Critical role of tryptophan 154 for the activity and stability of class D beta-lactamases (2009), Biochemistry, 48, 11252-11263.
[Brown 2009] Brown, N.G.; Shanker, S.; Prasad, B.V.; Palzkill, T. Structural and biochemical evidence that a TEM-1 beta-lactamase N170G active site mutant acts via substrate-assisted catalysis (2009), J. Biol. Chem., 284, 33703-33712.
[Lassaux 2011] Lassaux, P.; Traore, D.A.; Loisel, E.; Favier, A.; Docquier, J.D.; Sohier, J.S.; Laurent, C.; Bebrone, C.; Frere, J.M.; Ferrer, J.L.; Galleni, M. Biochemical and structural characterization of the subclass B1 metallo-beta-lactamase VIM-4 (2011), Antimicrob. Agents Chemother., 55, 1248-1255.
[Borgianni 2011] Borgianni, L.; Prandi, S.; Salden, L.; Santella, G.; Hanson, N.D.; Rossolini, G.M.; Docquier, J.D. Genetic context and biochemical characterization of the IMP-18 metallo-beta-lactamase identified in a Pseudomonas aeruginosa isolate from the United States (2011), Antimicrob. Agents Chemother., 55, 140-145.
[Santella 2011] Santella, G.; Docquier, J.D.; Gutkind, G.; Rossolini, G.M.; Radice, M. Purification and biochemical characterization of IMP-13 metallo-beta-lactamase (2011), Antimicrob. Agents Chemother., 55, 399-401.
[Lee 2011] Lee, K.; Yum, J.H.; Yong, D.; Jeong, S.H.; Rossolini, G.M.; Docquier, J.D.; Chong, Y. Biochemical characterization of the TEM-107 extended-spectrum beta-lactamase in a Klebsiella pneumoniae isolate from South Korea (2011), Antimicrob. Agents Chemother., 55, 5930-5932.
[El Salabi 2012] El Salabi, A.; Borra, P.S.; Toleman, M.A.; Samuelsen, O.; Walsh, T.R. Genetic and biochemical characterization of a novel metallo-beta-lactamase, TMB-1, from an Achromobacter xylosoxidans strain isolated in Tripoli, Libya (2012), Antimicrob. Agents Chemother., 56, 2241-2245.
[Schlesinger 2011] Schlesinger, S.R.; Kim, S.G.; Lee, J.S.; Kim, S.K. Purification development and characterization of the zinc-dependent metallo-beta-lactamase from Bacillus anthracis (2011), Biotechnol. Lett., 33, 1417-1422.
[Wong 2011] Wong, W.T.; Chan, K.C.; So, P.K.; Yap, H.K.; Chung, W.H.; Leung, Y.C.; Wong, K.Y.; Zhao, Y. Increased structural flexibility at the active site of a fluorophore-conjugated beta-lactamase distinctively impacts its binding toward diverse cephalosporin antibiotics (2011), J. Biol. Chem., 286, 31771-31780.
[Kristiansen 2015] Kristiansen, A.; Grgic, M.; Altermark, B.; Leiros, I. Properties and distribution of a metallo-beta-lactamase (ALI-1) from the fish pathogen Aliivibrio salmonicida LFI1238 (2015), J. Antimicrob. Chemother., 70, 766-772.
[Avci 2016] Avci, F.G.; Altinisik, F.E.; Vardar Ulu, D.; Ozkirimli Olmez, E.; Sariyar Akbulut, B. An evolutionarily conserved allosteric site modulates beta-lactamase activity (2016), J. Enzyme Inhib. Med. Chem., 31, 33-40 .
[Bansal 2017] Bansal, A.; Kar, D.; Pandey, S.D.; Matcha, A.; Kumar, N.G.; Nathan, S.; Ghosh, A.S. A tyrosine residue along with a glutamic acid of the omega-like loop governs the beta-lactamase activity of MSMEG_4455 in Mycobacterium smegmatis (2017), Protein J., 36, 220-227 .